MNXR160643: Metabolism (Formation/Degradation) of PheGlnPhe

Reaction: L-glutamine (MNXM37) + 2 L-phenylalanine (MNXM741664) = Phenylalanyl-Glutaminyl-Phenylalanine (MNXM744833) + 2 H2O (WATER)
Mass and charge balanced.
Compounds:
- L-glutamine (MNXM37; chebi:58359), C5H10N2O3, charge 0, SMILES NC(=O)CC[C@H]([NH3+])C(=O)[O-]
- L-phenylalanine (MNXM741664; chebi:58095), C9H11NO2, charge 0, SMILES [NH3+][C@@H](CC1=CC=CC=C1)C(=O)[O-]
- Phenylalanyl-Glutaminyl-Phenylalanine (MNXM744833; biggM:pheglnphe), C23H28N4O5, charge 0, SMILES NC(=O)CC[C@H](NC(=O)[C@H](N)CC1=CC=CC=C1)C(=O)N[C@H](CC1=CC=CC=C1)C(=O)O
- H2O (WATER; mnx:WATER), H2O, charge 0, SMILES [H]O[H]

The same reaction in each source database:
- BiGG PHEGLNPHEr (Metabolism (Formation/Degradation) of PheGlnPhe): L-Glutamine + 2 L-Phenylalanine = 2 H2O H2O + Phenylalanyl-Glutaminyl-Phenylalanine
